glycogen biosynthesis

Organism: Saccharomyces cerevisiae S288C
Source: YeastPathways SGD 22.5

Identifier: PWY3O-4031
Pathway class: Pathways
Evidence: experimental
References: PMID 11152943

Summary:
Glycogen, a branched polymer of glucose, is a storage molecule whose accumulation is under rigorous control in many cells [PMID 11152943]. Glycogen metabolism increases in response to a wide variety of environmental stresses, including heat stress or exposure to sodium chloride, hydrogen peroxide, copper sulfate, high levels of ethanol, or weak organic acids, such as sorbate or benzoate [PMID 11152943]. Glycogen metabolism also increases in response to conditions of nutrient starvation, such as limited nitrogen, carbon, phosphorous, or sulfur, and during diauxic growth on glucose [PMID 11152943].

In Saccharomyces cerevisiae, glycogen biosynthesis involves three processes: nucleation, elongation, and branching (also known as ramification) [PMID 11152943]. The formation of glycogen begins when either Glg1p or Glg2p uses UDP-glucose to self-glucosylate to produce a short alpha (1,4)-glucosyl chain covalently attached to one of their internal tyrosine residues [PMID 8900126]. After the self-glucosylation of Glg1p or Glg2p, glycogen synthase is able to extend the linear alpha (1,4)-glucosyl chains of glycogen by catalyzing the formation of alpha (1,4)-glucosidic bonds from UDP- glucose at the non-reducing ends [PMID 1908457]. Branches can be added into the glycogen molecule by Glc3p, which is the glycogen branching enzyme (EC:2.4.1.18) in S. cerevisiae [PMID 1634552]. No enzyme that releases the glycogen chain from Glg1p or Glg2p has been identified [PMID 11152943].

Thus far, none of the phenotypes seen in S. cerevisiae glycogen catabolism mutants correspond to the mammalian glycogen storage diseases associated with mutations in human genes involved in glycogen metabolism [PMID 11152943].

Reactions in order:
1. D-glucopyranose 6-phosphate <=> α-D-glucopyranose 1-phosphate (EC 5.4.2.2; PHOSPHOGLUCMUT-RXN)
   enzyme: phosphoglucomutase, encoded by PGM1 (YKL127W); evidence: experimental, PMID 8119301
   enzyme: phosphoglucomutase, encoded by PGM2 (YMR105C); inhibited by Li+; evidence: experimental, PMID 7768805. Note: High concentrations of Mg2+ could protect the enzyme against Li+ inhibition [PMID 11500487]. Mg2+ is an activator of the rabbit enzyme [PMID 623770].
2. H+ + α-D-glucopyranose 1-phosphate + UTP <=> UDP-α-D-glucose + diphosphate (EC 2.7.7.64, 2.7.7.9; GLUC1PURIDYLTRANS-RXN)
   enzyme: UTP glucose-1-phosphate uridylyltransferase, encoded by YHL012W
   enzyme: UDP-glucose pyrophosphorylase, encoded by UGP1 (YKL035W); cofactors: Mg2+; inhibited by CDTA; Km UDP-α-D-glucose 81 µM, diphosphate 95 µM; evidence: experimental, PMID 17010990, 7588797
3. UDP-α-D-glucose + a [glycogenin] => an α-D-glucosyl-[glycogenin] + UDP + H+ (EC 2.4.1.186; GLYCOGENIN-GLUCOSYLTRANSFERASE-RXN)
   enzyme: glycogenin glucosyltransferase, encoded by GLG1 (YKR058W), GLG2 (YJL137C)
4. UDP-α-D-glucose [cytosol] + an α-D-glucosyl-[glycogenin] [cytosol] => (1,4-α-D-glucosyl)n-glucosyl glucogenin + UDP + H+ [out] (EC 2.4.1.186; RXN-7667)
   enzyme: glycogenin glucosyltransferase, encoded by GLG2 (YJL137C), GLG1 (YKR058W)
5. UDP-α-D-glucose + a glucosylated glycogenin => a glucosylated glycogenin + UDP (EC 2.4.1.11; RXN-7668)
   enzyme: glycogen synthase, encoded by GSY2 (YLR258W), GSY1 (YFR015C)
   enzyme: UDP-glucose-starch glucosyltransferase, encoded by GSY2 (YLR258W), GSY1 (YFR015C)
6. a glucosylated glycogenin => a glycogen (EC 2.4.1.18; RXN-7669)
   enzyme: 1,4-glucan-6-(1,4-glucano)-transferase, encoded by GLC3 (YEL011W)

Genes (9): PGM1, PGM2, YHL012W, UGP1, GLG1, GLG2, GSY2, GSY1, GLC3
